Curated chemical-gene interactions, Comparative Toxicogenomics Database
Organism: Rattus norvegicus

The compound results in decreased activity of protein:
- Th (PMID 2884129)

The compound results in increased activity of protein:
- Th (PMID 2884129)

Interactions in context:
- the compound inhibits the reaction [[ferrous sulfate co-treated with Edetic Acid] results in decreased activity of ATP2A1 protein] (PMID 12870653)
- the compound inhibits the reaction [Isoproterenol results in increased activity of CAT protein] (PMID 1840475)
- the compound inhibits the reaction [Isoproterenol results in increased activity of GSR protein] (PMID 1840475)
- the compound inhibits the reaction [Dopamine results in decreased activity of TH protein] (PMID 2884129)

Compound: dicarbine (MeSH C100106)
